ATPase CF(0) (ATPase CF(0) [mitochondrial inner membrane])
Signalling relations curated in SPIKE. Organism: Homo sapiens.
Generated from Reactome ATPase_CF_0___mitochondrial_inner_membrane_1

- Complex with members: ATP5ME, ATP5MG, ATP5PB, ATP5MF, ATP8, ATP6, ATP5MC1, ATP5PD, ATP5PF
- Member of: ATPase complex (complex)